2,5-didehydrogluconate reductase (2-dehydro-D-gluconate-forming)
EC 1.1.1.274
Class: Oxidoreductases > Acting on the CH-OH group of donors > With NAD+ or NADP+ as acceptor
Systematic name: 2-dehydro-D-gluconate:NADP+ 2-oxidoreductase (2-dehydro-D-gluconate-forming)
Also called: 2,5-diketo-D-gluconate reductase (ambiguous)

Reaction
2-dehydro-D-gluconate + NADP+ = 2,5-didehydro-D-gluconate + NADPH + H+

Reactions in KEGG
2-Dehydro-L-idonate + NADP+ <=> 2,5-Didehydro-D-gluconate + NADPH + H+ (R08878)
2-Keto-D-gluconic acid + NADP+ <=> 2,5-Didehydro-D-gluconate + NADPH + H+ (R05823)

Substrates
2-dehydro-D-gluconate; NADP+

Products
2,5-didehydro-D-gluconate; NADPH; H+

Comment
The enzyme is involved in the catabolism of 2,5-didehydrogluconate. cf. EC 1.1.1.346, 2,5-didehydrogluconate reductase (2-dehydro-L-gulonate-forming).

History
EC 1.1.1.274 created 2002, modified 2013

References
Sonoyama et al. Biochemical aspects of 2-keto-L-gulonate accumulation from 2,5-diketo-D-gluconate by Corynebacterium sp. and its mutants. Agric Biol Chem 51:3039-3047 (1987)
